Cfap161, Foxj1 mouse PMID:34172766
Organism: Mus musculus
Type: Gene Ontology causal activity model
Gene products: Cfap161, Foxj1

Activities:
1. activity of Foxj1 [mutant phenotype: PMID 34172766]
   is causally upstream of or within gene expression [mutant phenotype: PMID 34172766]
2. activity of Cfap161 [mutant phenotype: PMID 34172766]
   is causally upstream of or within gene expression [mutant phenotype: PMID 34172766]
3. activity of Cfap161 [mutant phenotype: PMID 34172766]
   is causally upstream of or within motile cilium assembly [mutant phenotype: PMID 34172766]
4. activity of Cfap161 [direct assay: PMID 34172766]
   occurs in: axoneme [PMID 34172766]
5. activity of Cfap161 [mutant phenotype: PMID 34172766]
   is causally upstream of or within mRNA stabilization [mutant phenotype: PMID 34172766]